# Phagocyte (gp91phox) NADPH Oxidase
Organism: Homo sapiens
Source: TCDB, family

Members (9):
1. CYB5R3, CYBA, CYBB, DUOX1, DUOX2, NOX1, NOX3, NOX4, NOX5